Gene list: ACYL_LIPID_METABOLISM_FAMILY_ER_2-LYSOPHOSPHATIDATE_ACYLTRANSFERASE_(LPAAT)
Species: Arabidopsis thaliana
Database: PlantGSEA
Description: Acyl Lipid Metabolism Family ,ER 2-Lysophosphatidate Acyltransferase (LPAAT)
Collection: other

Genes (11):
- AT1G80950 (Phospholipid/glycerol acyltransferase family protein)
- At1g78690p (Phospholipid/glycerol acyltransferase family protein)
- LPAT3 (lysophosphatidyl acyltransferase 3)
- GPAT4 (glycerol-3-phosphate acyltransferase 4)
- GPAT7 (glycerol-3-phosphate acyltransferase 7)
- GPAT8 (glycerol-3-phosphate acyltransferase 8)
- AT3G05510 (Phospholipid/glycerol acyltransferase family protein)
- LPAT2 (lysophosphatidyl acyltransferase 2)
- AT2G27090 (bZIP transcription factor (DUF630 and DUF632))
- GPAT6 (glycerol-3-phosphate acyltransferase 6)
- GPAT5 (glycerol-3-phosphate acyltransferase 5)
